Reaction: adenosine 3',5'-bisphosphate + Glucuronyl-N-sulfoglucosamine = 3'-phosphoadenylyl sulfate + Glucuronyl-glucosamine
Not balanced or not checked.
Compounds:
- adenosine 3',5'-bisphosphate (MNXM1103458; chebi:58343), C10H11N5O10P2, charge -4, SMILES NC1=NC=NC2=C1N=CN2[C@@H]1O[C@H](COP(=O)([O-])[O-])[C@@H](OP(=O)([O-])[O-])[C@H]1O
- Glucuronyl-N-sulfoglucosamine (MNXM167818; sabiorkM:23684)
- 3'-phosphoadenylyl sulfate (MNXM1104555; chebi:58339), C10H11N5O13P2S, charge -4, SMILES NC1=NC=NC2=C1N=CN2[C@@H]1O[C@H](COP(=O)([O-])OS(=O)(=O)[O-])[C@@H](OP(=O)([O-])[O-])[C@H]1O
- Glucuronyl-glucosamine (MNXM164808; sabiorkM:23693)

The same reaction in each source database:
- SABIO-RK: 3'-Phosphoadenylyl sulfate + Glucuronyl-glucosamine = Adenosine 3',5'-bisphosphate + Glucuronyl-N-sulfoglucosamine

Names: [heparan sulfate]-glucosamine N-sulfotransferase
EC numbers: 2.8.2.8 ([heparan sulfate]-glucosamine N-sulfotransferase)
Source identifiers: SABIO-RK 9647
MetaNetX MNXR133874
